enabled by oxtr Drer
GO-CAM causal activity model. Organism: Danio rerio.
Gene products: avpr1ab, oxtra, oxtrb

Activities:
1. peptide hormone binding, enabled by oxtra [PMID 32214126]
2. peptide hormone binding, enabled by oxtrb [PMID 32214126]
3. peptide hormone binding, enabled by avpr1ab [PMID 32214126]